# HCRTR2-QRFPR complex

Organism: Homo sapiens
Source: CORUM
Cell line: HEK293 cells; HEK293T cells
Purification: bioluminescence resonance energy transfer; fluorescent resonance energy transfer
Reference: PMID 26223541

Orexins are neuropeptides that regulate the sleep-wake cycle and feeding behaviour. QRFP is a neuropeptide which exerts similar orexigenic activity, thus playing an important role in energy homeostasis and regulation of appetite. The study provides conclusive evidence using BRET and FRET that OXRs and GPR103 form functional hetero-dimers to exert their effects involving activation of ERK1/2 (PMID: 26223541).

Subunits (2):
- QRFPR (pyroglutamylated RFamide peptide receptor): Pyroglutamylated RF-amide peptide receptor
- HCRTR2 (hypocretin receptor 2): Orexin receptor type 2

Synonyms: OX2R-GPR103 complex
Functions: G protein-coupled receptor signaling pathway; neuropeptide signaling pathway; regulation of appetite; regulation of ERK1 and ERK2 cascade; energy homeostasis
Disease: Alzheimer's disease (AD) patients experience increased nocturnal activity, excessive daytime sleepiness, and weight loss. Down-regulation of hippocampal orexin receptors (OXRs) and GPR103 was found particularly in the cornu ammonis (CA) subfield from AD patients suffering from early onset familial AD (EOFAD) and late onset familial AD (LOAD). Using an in vitro model the study demonstrates that this downregulation is due to to A-beta-plaque formation and tau hyper-phosphorylation (PMID: 26223541).
